szy-9 (WB:WBGene00077737)
GO-CAM causal activity model. Organism: Caenorhabditis elegans.

Annotated activities:
- WBGene00077737 acts causally upstream of or within centrosome duplication [genetic interaction: PMID 17446307]